cordycepin
Rattus norvegicus, Comparative Toxicogenomics Database, MeSH C058120

Cordycepin results in decreased expression of protein:
- Ccnd1, Ccne1, Cdk2, Cdk4 (PMID 22366198)

Cordycepin results in increased expression of protein:
- Pdx1, Slc2a1 (PMID 35196519)
- Cdkn1b (PMID 22366198)

Cordycepin results in increased expression of mRNA:
- Ins1, Pdx1, Slc2a1 (PMID 35196519)

Cordycepin results in decreased degradation of mRNA:
- Nefh, Nefl, Nefm (PMID 1280263)

Cordycepin results in increased cleavage of protein:
- Casp7, Parp1 (PMID 24704558)

Cordycepin results in increased phosphorylation of protein:
- Eif2a (PMID 23690541)

Cordycepin affects the expression of mRNA:
- Hgf (PMID 22134049)

Cordycepin results in increased activity of protein:
- Hras (PMID 22366198)

Cordycepin results in increased secretion of protein:
- Ins1 (PMID 35196519)

Interactions in context:
- 1,3-dipropyl-8-cyclopentylxanthine inhibits the reaction [cordycepin inhibits the reaction [APP protein modified form results in increased activity of ACHE protein]] (PMID 30031108)
- cordycepin inhibits the reaction [APP protein modified form results in increased activity of ACHE protein] (PMID 30031108)
- cordycepin inhibits the reaction [TGFB1 protein results in increased expression of ACTA2 protein] (PMID 22134049)
- HGF protein inhibits the reaction [cordycepin inhibits the reaction [TGFB1 protein results in increased expression of ACTA2 protein]] (PMID 22134049)
- ADORA2A mutant form inhibits the reaction [cordycepin results in increased cleavage of CASP7 protein] (PMID 24704558)
- ADORA2A mutant form inhibits the reaction [cordycepin results in increased cleavage of PARP1 protein] (PMID 24704558)
- ADORA2A mutant form inhibits the reaction [cordycepin results in increased phosphorylation of and results in increased expression of TP53 protein] (PMID 24704558)
- cordycepin inhibits the reaction [testosterone enanthate results in increased phosphorylation of AKT1 protein] (PMID 36015278)
- cordycepin results in increased expression of and results in increased phosphorylation of AKT1 protein (PMID 35196519)
- cordycepin inhibits the reaction [APP protein modified form results in increased phosphorylation of MAPT protein] (PMID 30031108)
- cordycepin inhibits the reaction [testosterone enanthate results in decreased expression of BAX mRNA] (PMID 36015278)
- cordycepin inhibits the reaction [testosterone enanthate results in decreased expression of BAX protein] (PMID 36015278)
- cordycepin inhibits the reaction [testosterone enanthate results in increased expression of BCL2 mRNA] (PMID 36015278)
- cordycepin inhibits the reaction [testosterone enanthate results in increased expression of BCL2 protein] (PMID 36015278)
- cordycepin inhibits the reaction [Calcium Chloride results in increased cleavage of CASP3 protein] (PMID 36731150)
- acetyl-aspartyl-glutamyl-valyl-aspartal inhibits the reaction [cordycepin results in increased cleavage of CASP7 protein] (PMID 24704558)
- pifithrin inhibits the reaction [cordycepin results in increased cleavage of CASP7 protein] (PMID 24704558)
- TP53 mutant form inhibits the reaction [cordycepin results in increased cleavage of CASP7 protein] (PMID 24704558)
- ZM 241385 inhibits the reaction [cordycepin results in increased cleavage of CASP7 protein] (PMID 24704558)
- cordycepin inhibits the reaction [Calcium Chloride results in increased cleavage of CASP9 protein] (PMID 36731150)
- cordycepin inhibits the reaction [Lidocaine results in increased expression of CASP9 mRNA] (PMID 29382532)
- cordycepin inhibits the reaction [Lidocaine results in increased expression of CASP9 protein] (PMID 29382532)
- cordycepin inhibits the reaction [Hydrogen Peroxide results in decreased expression of CAT mRNA] (PMID 35196519)
- cordycepin inhibits the reaction [Hydrogen Peroxide results in decreased expression of CAT protein] (PMID 35196519)
- cordycepin inhibits the reaction [testosterone enanthate results in increased expression of CCND1 protein] (PMID 36015278)
- cordycepin promotes the reaction [CDK2 protein binds to CDKN1B protein] (PMID 22366198)
- HRAS protein mutant form inhibits the reaction [cordycepin results in increased expression of CDK2 protein] (PMID 22366198)
- MAPK3 protein affects the reaction [cordycepin results in decreased expression of CDK2 protein] (PMID 22366198)
- U 0126 inhibits the reaction [cordycepin results in decreased expression of CDK2 protein] (PMID 22366198)
- cordycepin promotes the reaction [CDK4 protein binds to CDKN1B protein] (PMID 22366198)
- HRAS protein mutant form inhibits the reaction [cordycepin results in increased expression of CDK4 protein] (PMID 22366198)
- MAPK3 protein affects the reaction [cordycepin results in decreased expression of CDK4 protein] (PMID 22366198)
- U 0126 inhibits the reaction [cordycepin results in decreased expression of CDK4 protein] (PMID 22366198)
- cordycepin inhibits the reaction [Etoposide results in increased expression of CDKN1A mRNA] (PMID 23690541)
- HRAS protein mutant form inhibits the reaction [cordycepin results in increased expression of CDKN1B protein] (PMID 22366198)
- MAPK3 protein affects the reaction [cordycepin results in increased expression of CDKN1B protein] (PMID 22366198)
- U 0126 inhibits the reaction [cordycepin results in increased expression of CDKN1B protein] (PMID 22366198)
- cordycepin inhibits the reaction [Etoposide results in increased expression of CDKN2A mRNA] (PMID 23690541)
- cordycepin inhibits the reaction [pyridine results in increased expression of CYP3A2 mRNA] (PMID 11181506)
- cordycepin inhibits the reaction [pyridine results in increased expression of CYP3A23-3A1 mRNA] (PMID 11181506)
- cordycepin inhibits the reaction [TGFB1 protein results in increased expression of FN1 protein] (PMID 22134049)
- HGF protein inhibits the reaction [cordycepin inhibits the reaction [TGFB1 protein results in increased expression of FN1 protein]] (PMID 22134049)
- [cordycepin co-treated with TGFB1 protein] affects the expression of HGF mRNA (PMID 22134049)
- [cordycepin co-treated with TGFB1 protein] affects the secretion of HGF protein (PMID 22134049)
- cordycepin promotes the reaction [Lipopolysaccharides results in increased expression of and results in increased activity of HMOX1 protein] (PMID 29702279)
- cordycepin promotes the reaction [Lipopolysaccharides results in increased expression of HMOX1 mRNA] (PMID 29702279)
- HRAS protein mutant form inhibits the reaction [cordycepin results in increased phosphorylation of and results in increased activity of MAPK1 protein] (PMID 22366198)
- HRAS protein mutant form inhibits the reaction [cordycepin results in increased phosphorylation of and results in increased activity of MAPK3 protein] (PMID 22366198)
- cordycepin promotes the reaction [Lipopolysaccharides results in increased secretion of IL10 protein] (PMID 29702279)
- tin protoporphyrin IX inhibits the reaction [cordycepin promotes the reaction [Lipopolysaccharides results in increased secretion of IL10 protein]] (PMID 29702279)
- cordycepin inhibits the reaction [Cadmium Chloride results in increased expression of IL1B protein] (PMID 36731150)
- cordycepin inhibits the reaction [Lipopolysaccharides results in increased secretion of IL6 protein] (PMID 29702279)
- cordycepin inhibits the reaction [testosterone enanthate results in increased expression of IL6 protein] (PMID 36015278)
- tin protoporphyrin IX inhibits the reaction [cordycepin inhibits the reaction [Lipopolysaccharides results in increased secretion of IL6 protein]] (PMID 29702279)
- cordycepin promotes the reaction [Glucose results in increased secretion of INS1 protein] (PMID 35196519)
- cordycepin results in increased phosphorylation of and results in increased activity of MAPK1 protein (PMID 22366198)
- cordycepin results in increased phosphorylation of and results in increased activity of MAPK3 protein (PMID 22366198)
- cordycepin results in increased phosphorylation of and results in increased activity of MAPK8 protein (PMID 22366198)
- [cordycepin co-treated with TGFB1 protein] affects the phosphorylation of MET protein (PMID 22134049)
- cordycepin inhibits the reaction [Lidocaine results in increased expression of MMP3 mRNA] (PMID 29382532)
- cordycepin inhibits the reaction [Lidocaine results in increased expression of MMP3 protein] (PMID 29382532)
- cordycepin inhibits the reaction [Lipopolysaccharides results in increased activity of MPO protein] (PMID 29702279)
- tin protoporphyrin IX inhibits the reaction [cordycepin inhibits the reaction [Lipopolysaccharides results in increased activity of MPO protein]] (PMID 29702279)
- cordycepin affects the reaction [Lipopolysaccharides affects the localization of NFE2L2 protein] (PMID 29702279)
- cordycepin inhibits the reaction [Lipopolysaccharides results in increased expression of NOS2 protein] (PMID 29702279)
- tin protoporphyrin IX inhibits the reaction [cordycepin inhibits the reaction [Lipopolysaccharides results in increased expression of NOS2 protein]] (PMID 29702279)
- acetyl-aspartyl-glutamyl-valyl-aspartal inhibits the reaction [cordycepin results in increased cleavage of PARP1 protein] (PMID 24704558)
- pifithrin inhibits the reaction [cordycepin results in increased cleavage of PARP1 protein] (PMID 24704558)
- TP53 mutant form inhibits the reaction [cordycepin results in increased cleavage of PARP1 protein] (PMID 24704558)
- ZM 241385 inhibits the reaction [cordycepin results in increased cleavage of PARP1 protein] (PMID 24704558)
- cordycepin inhibits the reaction [Hydrogen Peroxide results in decreased expression of PDX1 mRNA] (PMID 35196519)
- cordycepin inhibits the reaction [Hydrogen Peroxide results in decreased expression of PDX1 protein] (PMID 35196519)
- cordycepin inhibits the reaction [testosterone enanthate results in decreased phosphorylation of PRKAA1 protein] (PMID 36015278)
- cordycepin inhibits the reaction [testosterone enanthate results in decreased phosphorylation of PRKAA2 protein] (PMID 36015278)
- cordycepin inhibits the reaction [testosterone enanthate results in increased expression of RELA protein] (PMID 36015278)
- cordycepin inhibits the reaction [Hydrogen Peroxide results in decreased expression of SLC2A1 mRNA] (PMID 35196519)
- cordycepin inhibits the reaction [Hydrogen Peroxide results in decreased expression of SLC2A1 protein] (PMID 35196519)
- cordycepin inhibits the reaction [testosterone enanthate results in decreased activity of SOD1 protein] (PMID 36015278)
- cordycepin inhibits the reaction [Etoposide results in increased activity of SP1 protein] (PMID 23690541)
- cordycepin inhibits the reaction [Etoposide results in increased expression of SP1 mRNA] (PMID 23690541)
- cordycepin inhibits the reaction [Lipopolysaccharides results in increased expression of TLR4 protein] (PMID 29702279)
- cordycepin inhibits the reaction [Calcium Chloride results in increased expression of TNF protein] (PMID 36731150)
- cordycepin inhibits the reaction [Lipopolysaccharides results in increased secretion of TNF protein] (PMID 29702279)
- cordycepin inhibits the reaction [testosterone enanthate results in increased expression of TNF protein] (PMID 36015278)
- tin protoporphyrin IX inhibits the reaction [cordycepin inhibits the reaction [Lipopolysaccharides results in increased secretion of TNF protein]] (PMID 29702279)
- cordycepin promotes the reaction [Etoposide results in increased expression of TP53 protein] (PMID 23690541)
- cordycepin results in increased phosphorylation of and results in increased expression of TP53 protein (PMID 24704558)
- ZM 241385 inhibits the reaction [cordycepin results in increased phosphorylation of and results in increased expression of TP53 protein] (PMID 24704558)

Effects on cell and tissue processes:
- acetyl-aspartyl-glutamyl-valyl-aspartal inhibits the reaction [cordycepin results in increased apoptotic process], in Neuroglia, Cell Line, Tumor (PMID 24704558)
- ADORA2A mutant form inhibits the reaction [cordycepin results in increased apoptotic process], in Neuroglia, Cell Line, Tumor (PMID 24704558)
- cordycepin results in increased apoptotic process, in Neuroglia, Cell Line, Tumor (PMID 24704558)
- pifithrin inhibits the reaction [cordycepin results in increased apoptotic process], in Neuroglia, Cell Line, Tumor (PMID 24704558)
- TP53 mutant form inhibits the reaction [cordycepin results in increased apoptotic process], in Neuroglia, Cell Line, Tumor (PMID 24704558)
- ZM 241385 inhibits the reaction [cordycepin results in increased apoptotic process], in Neuroglia, Cell Line, Tumor (PMID 24704558)
- cordycepin affects cellular calcium ion homeostasis, in Insulin-Secreting Cells, Cell Line, Tumor (PMID 35196519)
- cordycepin affects fibroblast proliferation, in Kidney, Fibroblasts, Cells, Cultured (PMID 22134049)
- cordycepin results in decreased gluconeogenesis, in Hepatocytes, Cells, Cultured (PMID 3876337)
- cordycepin inhibits the reaction [[Hydrogen Peroxide results in increased abundance of Reactive Oxygen Species] which results in increased intrinsic apoptotic signaling pathway in response to oxidative stress], in Insulin-Secreting Cells, Cell Line, Tumor (PMID 35196519)
- cordycepin results in increased membrane depolarization, in Insulin-Secreting Cells, Cell Line, Tumor, Cell Membrane (PMID 35196519)
- cordycepin results in increased negative regulation of cell population proliferation, in Aorta, Muscle, Smooth, Vascular, Cells, Cultured (PMID 22366198)
- HRAS protein mutant form inhibits the reaction [cordycepin results in increased negative regulation of cell population proliferation], in Aorta, Muscle, Smooth, Vascular, Cells, Cultured (PMID 22366198)
- MAPK3 protein affects the reaction [cordycepin results in increased negative regulation of cell population proliferation], in Aorta, Muscle, Smooth, Vascular, Cells, Cultured (PMID 22366198)
- U 0126 inhibits the reaction [cordycepin results in increased negative regulation of cell population proliferation], in Aorta, Muscle, Smooth, Vascular, Cells, Cultured (PMID 22366198)
- cordycepin inhibits the reaction [testosterone enanthate results in increased negative regulation of glutathione biosynthetic process], in Prostate (PMID 36015278)
- cordycepin results in increased negative regulation of mitotic cell cycle, in Aorta, Muscle, Smooth, Vascular, Cells, Cultured (PMID 22366198)
- [[cordycepin co-treated with Glucose] results in increased positive regulation of ATP biosynthetic process] which results in increased abundance of Adenosine Triphosphate, in Insulin-Secreting Cells, Cell Line, Tumor (PMID 35196519)
- cordycepin inhibits the reaction [Hydrogen Peroxide results in increased positive regulation of hydrogen peroxide-mediated programmed cell death], in Insulin-Secreting Cells, Cell Line, Tumor (PMID 35196519)
- [cordycepin results in increased positive regulation of insulin secretion] which results in increased secretion of INS1 protein, in Insulin-Secreting Cells, Cell Line, Tumor (PMID 35196519)
- cordycepin promotes the reaction [[Glucose results in increased positive regulation of insulin secretion involved in cellular response to glucose stimulus] which results in increased secretion of INS1 protein], in Insulin-Secreting Cells, Cell Line, Tumor (PMID 35196519)
- [cordycepin results in increased positive regulation of insulin secretion involved in cellular response to glucose stimulus] which results in increased secretion of INS1 protein, in Insulin-Secreting Cells, Cell Line, Tumor (PMID 35196519)
- cordycepin inhibits the reaction [testosterone enanthate results in increased positive regulation of lipid catabolic process], in Prostate (PMID 36015278)
- cordycepin inhibits the reaction [Lidocaine results in increased positive regulation of neuron apoptotic process], in Ganglia, Spinal (PMID 29382532)
- MMP3 protein inhibits the reaction [cordycepin inhibits the reaction [Lidocaine results in increased positive regulation of neuron apoptotic process]], in Ganglia, Spinal (PMID 29382532)
- cordycepin inhibits the reaction [Lipopolysaccharides results in increased positive regulation of superoxide anion generation], in Lung (PMID 29702279)
- tin protoporphyrin IX inhibits the reaction [cordycepin inhibits the reaction [Lipopolysaccharides results in increased positive regulation of superoxide anion generation]], in Lung (PMID 29702279)
- cordycepin inhibits the reaction [Hydrogen Peroxide results in increased regulation of superoxide dismutase activity], in Insulin-Secreting Cells, Cell Line, Tumor (PMID 35196519)
